Pathway: Bile secretion
KEGG reference pathway map04976
Class: Organismal Systems > Digestive system

Bile is a vital secretion, essential for digestion and absorption of fats and fat-soluble vitamins in the small intestine. Moreover, bile is an important route of elimination for excess cholesterol and many waste product, bilirubin, drugs and toxic compounds. Bile secretion depends on the function of membrane transport systems in hepatocytes and cholangiocytes and on the structural and functional integrity of the biliary tree. The hepatocytes generate the so-called primary bile in their canaliculi. Cholangiocytes modify the canalicular bile by secretory and reabsorptive processes as bile passes through the bile ducts. The main solutes in bile are bile acids, which stimulate bile secretion osmotically, as well as facilitate the intestinal absorption of dietary lipids by their detergent properties. Bile acids are also important signalling molecules. Through the activation of nuclear receptors, they regulate their own synthesis and transport rates.

Interactions and regulation:
  Key: -> activation, -| inhibition, => induced expression, =| repressed expression, --- binding, -+- dissociation, ..> indirect effect, -/- lost interaction, ... state change.
  Cholic acid/Chenodeoxycholate/Taurocholate --- NR1H4
  NR1H4 --- RXRA
  NR1H4 => NR0B2; ABCB11; ABCC2
  NR0B2 =| CYP7A1; SLCO1A/SLCO1B; SLC10A1
  NR1H4 => ABCB4; the complex of OSTALPHA + OSTBETA
  SCT -> SCTR
  SCTR -> GNAS
  GNAS -> ADCY1 group (ADCY1, ADCY2, ADCY3, ADCY4, ADCY5, ADCY6, ADCY7, ADCY8, ADCY9)
  ADCY1 group -> 3',5'-Cyclic AMP
  3',5'-Cyclic AMP -> PKA
  PKA -> CFTR

Orthologs on the map:
  hydroxymethylglutaryl-CoA reductase (NADPH) (HMGCR, K00021) [EC 1.1.1.34]: human HMGCR; budding yeast HMG2, HMG1
  cholesterol 7alpha-monooxygenase (CYP7A1, K00489) [EC 1.14.14.23]: human CYP7A1
  bile acid-CoA:amino acid N-acyltransferase (BAAT, K00659) [EC 2.3.1.65, 3.1.2.27, 3.1.2.2]: human BAAT
  glucuronosyltransferase (UGT, K00699) [EC 2.4.1.17]: human UGT2B11, UGT2A1, UGT2B28, UGT1A10, UGT1A8, UGT1A7, UGT1A6, UGT1A5, UGT1A9, UGT1A4, UGT1A1, UGT1A3, UGT2A2, UGT2B4, UGT2B7, UGT2B10, UGT2B15, UGT2B17, UGT2A3
  microsomal epoxide hydrolase (EPHX1, K01253) [EC 3.3.2.9]: human EPHX1
  sodium/potassium-transporting ATPase subunit gamma (FXYD domain-containing ion transport regulator 2) (FXYD2, ATP1G1, K01538): human FXYD2
  sodium/potassium-transporting ATPase subunit alpha (ATP1A, K01539) [EC 7.2.2.13]: human ATP1A1, ATP1A2, ATP1A3, ATP1A4
  sodium/potassium-transporting ATPase subunit beta (ATP1B, CD298, K01540): human ATP1B4, ATP1B1, ATP1B2, ATP1B3
  solute carrier organic anion transporter family, member 1A (SLCO1A, K03460): human SLCO1A2
  protein kinase A (PKA, K04345) [EC 2.7.11.11]: human PRKACA, PRKACB, PRKACG, PRKX; budding yeast TPK1, TPK3, TPK2
  secretin receptor (SCTR, K04588): human SCTR
  guanine nucleotide-binding protein G(s) subunit alpha (GNAS, K04632): human GNAS
  potassium intermediate/small conductance calcium-activated channel subfamily N member 2 (KCNN2, KCA2.2, K04943): human KCNN2
  cystic fibrosis transmembrane conductance regulator (CFTR, ABCC7, K05031) [EC 5.6.1.6]: human CFTR
  solute carrier organic anion transporter family, member 1B (SLCO1B, K05043): human SLCO1B1, SLCO1B3-SLCO1B7, SLCO1B3
  secretin (SCT, K05263): human SCT
  ATP-binding cassette, subfamily B (MDR/TAP), member 1 (ABCB1, CD243, K05658) [EC 7.6.2.2]: human ABCB1; budding yeast STE6
  ATP-binding cassette, subfamily B (MDR/TAP), member 4 (ABCB4, K05659) [EC 7.6.2.2]: human ABCB4
  ATP-binding cassette, subfamily B (MDR/TAP), member 11 (ABCB11, K05664): human ABCB11
  ATP-binding cassette, subfamily C (CFTR/MRP), member 2 (ABCC2, K05666): human ABCC2
  ATP-binding cassette, subfamily C (CFTR/MRP), member 3 (ABCC3, K05667): human ABCC3
  ATP-binding cassette, subfamily C (CFTR/MRP), member 4 (ABCC4, K05673): human ABCC4
  ATP-binding cassette, subfamily G (WHITE), member 2 (ABCG2, CD338, K05681): human ABCG2; budding yeast ADP1
  ATP-binding cassette, subfamily G (WHITE), member 5 (sterolin 1) (ABCG5, K05683): human ABCG5
  ATP-binding cassette, subfamily G (WHITE), member 8 (sterolin 2) (ABCG8, K05684): human ABCG8
  solute carrier family 9 (sodium/hydrogen exchanger), member 1 (SLC9A1, NHE1, K05742): human SLC9A1
  MFS transporter, SP family, solute carrier family 2 (facilitated glucose transporter), member 1 (SLC2A1, GLUT1, K07299): human SLC2A1
  adenylate cyclase 1 (ADCY1, K08041) [EC 4.6.1.1]: human ADCY1
  adenylate cyclase 2 (ADCY2, K08042) [EC 4.6.1.1]: human ADCY2
  adenylate cyclase 3 (ADCY3, K08043) [EC 4.6.1.1]: human ADCY3
  adenylate cyclase 4 (ADCY4, K08044) [EC 4.6.1.1]: human ADCY4
  adenylate cyclase 5 (ADCY5, K08045) [EC 4.6.1.1]: human ADCY5
  adenylate cyclase 6 (ADCY6, K08046) [EC 4.6.1.1]: human ADCY6
  adenylate cyclase 7 (ADCY7, K08047) [EC 4.6.1.1]: human ADCY7
  adenylate cyclase 8 (ADCY8, K08048) [EC 4.6.1.1]: human ADCY8
  adenylate cyclase 9 (ADCY9, K08049) [EC 4.6.1.1]: human ADCY9
  MFS transporter, OCT family, solute carrier family 22 (organic cation transporter), member 1 (SLC22A1, OCT1, K08198): human SLC22A1
  MFS transporter, OCT family, solute carrier family 22 (organic anion transporter), member 7 (SLC22A7, OAT2, K08204): human SLC22A7
  MFS transporter, OCT family, solute carrier family 22 (organic anion transporter), member 8 (SLC22A8, OAT3, K08205): human SLC22A8
  retinoid X receptor alpha (RXRA, NR2B1, K08524): human RXRA
  farnesoid X receptor (NR1H4, FXR, K08537): human NR1H4
  nuclear receptor subfamily 0 group B member 2 (NR0B2, SHP, K08563): human NR0B2
  solute carrier family 27 (fatty acid transporter), member 5 (SLC27A5, FATP5, K08748) [EC 6.2.1.7]: human SLC27A5
  aquaporin-1 (AQP1, K09864): human AQP1
  aquaporin-4 (AQP4, K09866): human AQP4
  aquaporin-8 (AQP8, K09869): human AQP8
  aquaporin-9 (AQP9, K09877): human AQP9
  bile-salt sulfotransferase (SULT2A, K11822) [EC 2.8.2.14]: human SULT2A1
  solute carrier family 9 (sodium/hydrogen exchanger), member 3 (SLC9A3, NHE3, K12040): human SLC9A3
  low-density lipoprotein receptor (LDLR, K12473): human LDLR
  solute carrier family 4 (sodium bicarbonate cotransporter), member 4 (SLC4A4, NBC1, K13575): human SLC4A4
  solute carrier family 4 (anion exchanger), member 2 (SLC4A2, AE2, K13855): human SLC4A2
  solute carrier family 4 (sodium bicarbonate cotransporter), member 5 (SLC4A5, NBC4, K13857): human SLC4A5
  scavenger receptor class B, member 1 (SCARB1, K13885): human SCARB1
  solute carrier family 5 (sodium/glucose cotransporter), member 1 (SLC5A1, SGLT1, K14158): human SLC5A1
  solute carrier family 10 (sodium/bile acid cotransporter), member 1 (SLC10A1, NTCP, K14341): human SLC10A1
  solute carrier family 10 (sodium/bile acid cotransporter), member 2 (SLC10A2, ASBT, K14342): human SLC10A2
  neutral cholesterol ester hydrolase 1 (NCEH1, AADACL1, K14349) [EC 3.1.1.-]: human NCEH1
  organic solute transporter subunit alpha (OSTALPHA, OSTA, K14360): human SLC51A
  organic solute transporter subunit beta (OSTBETA, OSTB, K14361): human SLC51B
  cytochrome P450 family 3 subfamily A4 (CYP3A4, K17689) [EC 1.14.13.32, 1.14.14.55, 1.14.14.56, 1.14.14.57, 1.14.14.73, 1.14.14.-]: human CYP3A4
  carbonic anhydrase 2 (CA2, K18245) [EC 4.2.1.1]: human CA2

Compounds:
  H2O (C00001)
  CO2 (C00011)
  Acetyl-CoA (C00024)
  2-Oxoglutarate (C00026)
  D-Glucose (C00031)
  Glutathione (C00051)
  H+ (C00080)
  Choline (C00114)
  Cholesterol (C00187)
  Potassium cation (C00238)
  HCO3- (C00288)
  Spermidine (C00315)
  L-Carnitine (C00318)
  Urate (C00366)
  Bilirubin (C00486)
  Folate (C00504)
  3',5'-Cyclic AMP (C00575)
  Prostaglandin E2 (C00584)
  Prostaglandin F2alpha (C00639)
  Cholic acid (C00695)
  Cl- (C00698)
  Cortisol (C00735)
  Spermine (C00750)
  Serotonin (C00780)
  Salicylate (C00805)
  Phospholipid (C00865)
  3',5'-Cyclic GMP (C00942)
  Sodium cation (C01330)
  Carbonic acid (C01353)
  Aspirin (C01405)
  Ouabain (C01443)
  Etoposide (C01576)
  Thyroxine (C01829)
  Pravastatin (C01844)
  Glycocholate (C01921)
  Methotrexate (C01937)
  Acetylcholine (C01996)
  Leukotriene B4 (C02165)
  Leukotriene C4 (C02166)
  6-Mercaptopurine (C02380)
  Triiodothyronine (C02465)
  Chenodeoxycholate (C02528)
  Cholesterol ester (C02530)
  Estrone 3-sulfate (C02538)
  1-Methylnicotinamide (C02918)
  beta-D-Glucuronoside (C03033)
  Taurolithocholate sulfate (C03642)
  Dopamine (C03758)
  Lithocholic acid (C03990)
  Deoxycholic acid (C04483)
  Dehydroepiandrosterone sulfate (C04555)
  Taurocholate (C05122)
  Microcystin LR (C05371)
  Taurochenodeoxycholate (C05465)
  Glycochenodeoxycholate (C05466)
  Estradiol-17beta 3-glucuronide (C05503)
  Penicillin G (C05551)
  Thromboxane B2 (C05963)
  Quinine (C06526)
  Tetracycline (C06570)
  Rifampicin (C06688)
  Acetaminophen (C06804)
  Aciclovir (C06810)
  Cefazolin (C06880)
  Ceftizoxime (C06890)
  Digoxin (C06956)
  Fexofenadine (C06999)
  Fluvastatin (C07014)
  Indinavir (C07051)
  Lamivudine (C07065)
  Metformin (C07151)
  Valacyclovir (C07184)
  Valproic acid (C07185)
  Vinblastine (C07201)
  Zalcitabine (C07207)
  Zidovudine (C07210)
  Ritonavir (C07240)
  Paclitaxel (C07394)
  Tetraethylammonium (C07512)
  5-FU (C07649)
  Levofloxacin (C07660)
  Cerivastatin (C07966)
  Estradiol-17beta 3-sulfate (C08357)
  Phalloidin (C08439)
  Ochratoxin A (C09955)
  Topotecan (C11158)
  Docetaxel anhydrous (C11231)
  Glucuronosyletoposide (C11245)
  Adefovir (C11277)
  1-Methyl-4-phenylpyridinium (C11310)
  Sulfobromophthalein (C11363)
  BQ 123 (C11587)
  Cephaloridine (C11754)
  Saquinavir mesylate (C12560)
  Cholecystokinin-8 (C16114)
  Morphine-6-glucuronide (C16578)
  Morphine-3-glucuronide (C16643)

Related pathways:
  Primary bile acid biosynthesis (map00120)
  Endocytosis (map04144)
  Tight junction (map04530)
  Fat digestion and absorption (map04975)

Cross-references:
  GO: 0032782

References:
  Meier PJ and Stieger B. Bile salt transporters. Annu Rev Physiol 64:635-61 (2002) doi:10.1146/annurev.physiol.64.082201.100300
  Kullak-Ublick GA et al. Hepatobiliary transport. J Hepatol 32:3-18 (2000) doi:10.1016/S0168-8278(00)80411-0
  Kosters A and Karpen SJ. Bile acid transporters in health and disease. Xenobiotica 38:1043-71 (2008) doi:10.1080/00498250802040584
  Anwer MS. Cellular regulation of hepatic bile acid transport in health and cholestasis. Hepatology 39:581-90 (2004) doi:10.1002/hep.20090
  Alrefai WA and Gill RK. Bile acid transporters: structure, function, regulation and pathophysiological implications. Pharm Res 24:1803-23 (2007) doi:10.1007/s11095-007-9289-1
  Trauner M and Boyer JL. Bile salt transporters: molecular characterization, function, and regulation. Physiol Rev 83:633-71 (2003) doi:10.1152/physrev.00027.2002
  Klaassen CD and Aleksunes LM. Xenobiotic, bile acid, and cholesterol transporters: function and regulation. Pharmacol Rev 62:1-96 (2010) doi:10.1124/pr.109.002014
  Trauner M et al. Molecular regulation of hepatobiliary transport systems: clinical implications for understanding and treating cholestasis. J Clin Gastroenterol 39:S111-24 (2005) doi:10.1097/01.mcg.0000155551.37266.26
  Arrese M and Trauner M. Molecular aspects of bile formation and cholestasis. Trends Mol Med 9:558-64 (2003) doi:10.1016/j.molmed.2003.10.002
  Esteller A. Physiology of bile secretion. World J Gastroenterol 14:5641-9 (2008) doi:10.3748/wjg.14.5641
  Takikawa H. Hepatobiliary transport of bile acids and organic anions. J Hepatobiliary Pancreat Surg 9:443-7 (2002) doi:10.1007/s005340200055
  St-Pierre MV et al. Transport of bile acids in hepatic and non-hepatic tissues. J Exp Biol 204:1673-86 (2001)
  Thomas C et al. Targeting bile-acid signalling for metabolic diseases. Nat Rev Drug Discov 7:678-93 (2008) doi:10.1038/nrd2619
  Pauli-Magnus C et al. Enterohepatic transport of bile salts and genetics of cholestasis. J Hepatol 43:342-57 (2005) doi:10.1016/j.jhep.2005.03.017
  Pellicoro A and Faber KN. Review article: The function and regulation of proteins involved in bile salt biosynthesis and transport. Aliment Pharmacol Ther 26 Suppl 2:149-60 (2007) doi:10.1111/j.1365-2036.2007.03522.x
  Jonker JW et al. Hepatobiliary ABC transporters: physiology, regulation and implications for disease. Front Biosci 14:4904-20 (2009) doi:10.2741/3576
  Modica S et al. Master regulation of bile acid and xenobiotic metabolism via the FXR, PXR and CAR trio. Front Biosci 14:4719-45 (2009) doi:10.2741/3563
  Cai SY and Boyer JL. FXR: a target for cholestatic syndromes? Expert Opin Ther Targets 10:409-21 (2006) doi:10.1517/14728222.10.3.409
  Ballatori N et al. OST alpha-OST beta: a key membrane transporter of bile acids and conjugated steroids. Front Biosci 14:2829-44 (2009) doi:10.2741/3416
  Roma MG et al. Hepatocellular transport in acquired cholestasis: new insights into functional, regulatory and therapeutic aspects. Clin Sci (Lond) 114:567-88 (2008) doi:10.1042/CS20070227
  Arrese M et al. Molecular pathogenesis of intrahepatic cholestasis of pregnancy. Expert Rev Mol Med 10:e9 (2008) doi:10.1017/S1462399408000628
  PubMed ids linked to this entry: 10728790, 11316487, 11826283, 12483266, 12663868, 14659471, 14999673, 15758646, 15975683, 16706681, 17404808, 18081658, 18371245, 18377365, 18668439, 18670431, 18837079, 19273238, 19273385, 19482594, 20103563
